MNXR186051: reaction in the MetaNetX namespace

Reaction: 2 Reduced flavin (MNXM728242) + a flavanone (MNXM729999) + 2 O2 (MNXM735438) = 2 Flavin (MNXM729101) + 3-5-Dihydroxy-Flavanones (MNXM740437) + 2 H2O (WATER)
Not balanced or not checked.
Compounds:
- Reduced flavin (MNXM728242; seedM:cpd21035), C12H11N4O2*, charge 0, SMILES [*]N1C2=CC(C)=C(C)C=C2NC2C(=O)NC(=O)N=C21
- a flavanone (MNXM729999; chebi:28863), C15H2O2*10, charge 0, SMILES [*]C1=C([*])C([*])=C(C2OC3=C(C(=O)C2[*])C([*])=C([*])C([*])=C3[*])C([*])=C1[*]
- O2 (MNXM735438; chebi:15379), O2, charge 0, SMILES O=O
- Flavin (MNXM729101; seedM:cpd11630), C12H9N4O2*, charge 0, SMILES [*]N1C2=CC(C)=C(C)C=C2N=C2C(=O)NC(=O)N=C21
- 3-5-Dihydroxy-Flavanones (MNXM740437; seedM:cpd21993), C15H4O4*8, charge 0, SMILES [*]C1=C([*])C([*])=C2C(=O)C([*])C(C3=C([*])C(O)=C([*])C(O)=C3[*])OC2=C1[*]
- H2O (WATER; mnx:WATER), H2O, charge 0, SMILES [H]O[H]

The same reaction in each source database:
- ModelSEED rxn45008: 2 O2 + 2 Reduced flavin + FLAVANONES = 2 H2O + 2 Flavin + 3-5-Dihydroxy-Flavanones
